Adenosine Monophosphate
organism not stated, Comparative Toxicogenomics Database, MeSH D000249

Interactions in context:
- NT5E protein results in increased metabolism of Adenosine Monophosphate (PMID 27188793, 34773529)
- [NT5E protein results in increased metabolism of Adenosine Monophosphate] which results in increased abundance of Adenosine (PMID 27188793)
- [NT5E protein results in increased metabolism of Adenosine Monophosphate] which results in increased chemical synthesis of Adenosine (PMID 34773529)
- Adenosine Monophosphate inhibits the reaction [Adenosine Triphosphate promotes the reaction [SLN protein affects the transport of Phosphates]] (PMID 19917222)

Effects on cell and tissue processes:
- Creatine metabolite inhibits the reaction [Adenosine Monophosphate inhibits the reaction [Adenosine Triphosphate results in increased negative regulation of inward rectifier potassium channel activity]], in Heart (PMID 11390963)
